Methadone Metabolism Pathway
Source: PathBank, through Pathway Commons. Organism: Homo sapiens.
Genes (6): CYP2B6, CYP2C19, CYP2C8, CYP2D6, CYP3A4, CYP3A7
Small molecules (4): 2-Ethyl-5-methyl-3,3-diphenyl-1-pyrroline; 2-ethyl-1,5-dimethyl-3,3-diphenylpyrrolinium (EDDP); formaldehyde; methadone
These relations were computed from reaction records, so a cited paper may support only one of the underlying steps.

Network:
- 2-ethyl-1,5-dimethyl-3,3-diphenylpyrrolinium (EDDP) is consumed under control of CYP3A7.
- methadone is consumed under control of CYP2B6, CYP2C19, CYP2C8, CYP2D6, CYP3A7; CYP3A4 [PMID 11145498, 15986265, 16595712].
- 2-ethyl-1,5-dimethyl-3,3-diphenylpyrrolinium (EDDP) is used to produce 2-Ethyl-5-methyl-3,3-diphenyl-1-pyrroline, formaldehyde.
- methadone is used to produce 2-ethyl-1,5-dimethyl-3,3-diphenylpyrrolinium (EDDP).
- Each of CYP2B6, CYP2C19, CYP2C8, CYP2D6, CYP3A4 controls production of 2-ethyl-1,5-dimethyl-3,3-diphenylpyrrolinium (EDDP).
- CYP3A7 controls production of 2-Ethyl-5-methyl-3,3-diphenyl-1-pyrroline, 2-ethyl-1,5-dimethyl-3,3-diphenylpyrrolinium (EDDP), formaldehyde.